A lipid-related gene of Macaca mulatta (LIPID MAPS Proteome Database).

Together, these records describe ELOVL2, ELOVL fatty acid elongase 2 (Macaca mulatta).